# fabHB (Beta-ketoacyl-[acyl-carrier-protein] synthase III 2, O07600), Bacillus subtilis subsp. subtilis str. 168

Lipid metabolism enzyme curated in SwissLipids (SLP:000000826). Curated reactions: 9.

- acetyl-CoA + malonyl-[ACP] + H+ => CO2 + CoA + 3-oxobutanoyl-[ACP] [RHEA:12081]
- propionyl-CoA + H+ + malonyl-[ACP] => CO2 + 3-oxopentanoyl-[ACP] + CoA [RHEA:42245]
- malonyl-[ACP] + H+ + butanoyl-CoA => 3-oxohexanoyl-[ACP] + CO2 + CoA [RHEA:42249]
- malonyl-[ACP] + H+ + pentanoyl-CoA => 3-oxoheptanoyl-[ACP] + CO2 + CoA [RHEA:42253]
- H+ + malonyl-[ACP] + hexanoyl-CoA => CoA + 3-oxooctanoyl-[ACP] + CO2 [RHEA:42257]
- H+ + malonyl-[ACP] + heptanoyl-CoA => CO2 + 3-oxononanoyl-[ACP] + CoA [RHEA:42261]
- isobutanoyl-CoA + H+ + malonyl-[ACP] => CoA + 3-oxo-4-methylpentanoyl-[ACP] + CO2 [RHEA:42269]
- 3-methylbutanoyl-CoA + H+ + malonyl-[ACP] => 3-oxo-5-methylhexanoyl-[ACP] + CO2 + CoA [RHEA:42273]
- 2-methylbutanoyl-CoA + H+ + malonyl-[ACP] => CoA + CO2 + 3-oxo-4-methylhexanoyl-[ACP] [RHEA:42277]